OptFlux repository model iCyj826: N-Glycan biosynthesis
Organism: an organism that the file does not name
1 reaction and 8 genes.
The model file names no subsystems; reactions are grouped by the subsystem or pathway that their identifiers have in BiGG, VMH, KEGG or MetaCyc, so a group may be only a fragment of its pathway.

- GDP-mannose + Dolichyl phosphate <=> GDP + Dolichyl phosphate D-mannose in the cytosol. GDPmannose:dolichyl-phosphate O-beta-D-mannosyltransferase (EC 2.4.1.83), encoded by (Cyan7822_0185 or Cyan7822_3990 or Cyan7822_3993 or Cyan7822_5781 or Cyan7822_5814 or Cyan7822_6774) and (Cyan7822_3737) and (Cyan7822_5788).